Pathway: phospholipid metabolism
Organism: Phytoplasma australiense

Class: Lipid metabolism

Member: Glycerol-3-phosphate acyltransferase, gene plsY (PA0266), UniProt B1V9H9, EC 2.3.1.275
  an acyl phosphate + sn-glycerol 3-phosphate = a 1-acyl-sn-glycero-3-phosphate + phosphate [RHEA:34075]
  Location: Cell membrane; Multi-pass membrane protein
  Function: Catalyzes the transfer of an acyl group from acyl-phosphate (acyl-PO(4)) to glycerol-3-phosphate (G3P) to form lysophosphatidic acid (LPA). This enzyme utilizes acyl-phosphate as fatty acyl donor, but not acyl-CoA or acyl-ACP.
  Evidence for the pathway: by sequence model
